Candidate Homo sapiens genes, from OCR of the figure and alias matching: MYL5, MFAP1, MYL4, PLCZ1, PLCD1, MYL3, PLCD4, GNA11, PLCG1, PLCG2, MYL2, PLCB4, ADCY4, ADCY10, MYL6, NMUR1, CALM2, GNA15, ADCY3, MYL1, PDE8A, PDE11A, PDE1A, PDE6B, CALM1, PDE1C, CALM3, MYL6B, MYL9, ADCY8, ADCY9, PDE1B, PLCB3, MYL12B, PDE9A, MYL12A, PDE7A, PDE7B, ADCY5, ADCY6, PDE2A, GNAQ, GNA14, PLCE1, MYLK, PLCB2, ADCY7, ADCY1, ADCY2, PDE4B, PDE10A, MYL7, PLCB1, PLCD3, PDE3B, PDE6C, PDE6A, PDE3A, PDE4A, MYL10, PDE8B, PDE4D, PDE4C

Caption: Cyclic AMP pathways in myometrial tissue. Activation of membrane receptors (GPCR) coupled to Gs activates adenylyl cyclase (ADCY) which converts ATP to cAMP. The levels of cAMP are tightly regulated by phosphodiesterases (PDE), especially PDE4 isoforms. It is thought that cAMP induces uterine relaxation via activation of a specific protein kinase (PRKA) which phosphorylates and inhibits myosin light chain kinase (MYLK). PRKA may also oppose the effect of stimulatory receptors which operate through the phospholipase C (PLC)/calcium pathway. However the precise targets for PRKA phosphorylation in human myometrium are under investigation ( stimulation, inhibition)
Paper: Cyclic AMP signalling pathways in the regulation of uterine relaxation. Wei Yuan, et al. BMC Pregnancy Childbirth. 2007;7(Suppl 1):S10-S10. PMC1892051, Figure 1
Pathway figure: Cyclic AMP pathways in myometrial tissue
